Organism: Vibrio vulnificus (strain CMCP6)

Sub-pathway: dimethylallyl diphosphate from (2E)-4-hydroxy-3-methylbutenyl diphosphate
Step 1 of 1: 4-hydroxy-3-methylbut-2-enyl diphosphate reductase, gene ispH (VV1_0504), UniProt Q8DET0, EC 1.17.7.4
  isopentenyl diphosphate + 2 oxidized [2Fe-2S]-[ferredoxin] + H2O = (2E)-4-hydroxy-3-methylbut-2-enyl diphosphate + 2 reduced [2Fe-2S]-[ferredoxin] + 2 H(+) [RHEA:24488]
  dimethylallyl diphosphate + 2 oxidized [2Fe-2S]-[ferredoxin] + H2O = (2E)-4-hydroxy-3-methylbut-2-enyl diphosphate + 2 reduced [2Fe-2S]-[ferredoxin] + 2 H(+) [RHEA:24825]
  Cofactors: [4Fe-4S] cluster
  Function: Catalyzes the conversion of 1-hydroxy-2-methyl-2-(E)-butenyl 4-diphosphate (HMBPP) into a mixture of isopentenyl diphosphate (IPP) and dimethylallyl diphosphate (DMAPP). Acts in the terminal step of the DOXP/MEP pathway for isoprenoid precursor biosynthesis.
  Evidence for the pathway: by sequence model

Pathway: dimethylallyl diphosphate biosynthesis (isoprenoid biosynthesis) in Vibrio vulnificus (strain CMCP6).
